Causal activity model. Organism: Homo sapiens, Mus musculus.

1. activity of Ythdc1 [PMID 29799838]
   is causally upstream of or within in utero embryonic development [PMID 29799838]
2. activity of Ythdc1 [PMID 29799838]
   is causally upstream of or within step 3 (spermatogenesis) [PMID 29799838]
3. spermatogenesis
   occurs in: spermatogonium [PMID 29799838]
4. activity of Ythdc1 [PMID 29799838]
   is causally upstream of or within step 5 (primary follicle stage) [PMID 29799838]
5. primary follicle stage
   occurs in: oocyte [PMID 29799838]
6. activity of Ythdc1 [PMID 29799838]
   is causally upstream of or within step 7 (primary follicle stage) [PMID 29799838]
7. primary follicle stage
   occurs in: oocyte [PMID 29799838]
8. activity of Ythdc1 [PMID 29799838]
   is causally upstream of or within step 9 (regulation of alternative mRNA splicing, via spliceosome) [PMID 29799838]
9. regulation of alternative mRNA splicing, via spliceosome
   occurs in: oocyte [PMID 29799838]
10. activity of Ythdc1 [PMID 29799838]
   is causally upstream of or within step 11 (mRNA alternative polyadenylation) [PMID 29799838]
11. mRNA alternative polyadenylation
   occurs in: oocyte [PMID 29799838]
12. protein binding, enabled by YTHDC1 [PMID 29799838]
13. protein binding, enabled by CPSF6 [PMID 29799838]
14. protein binding, enabled by SRSF3 [PMID 29799838]
15. protein binding, enabled by SRSF7 [PMID 29799838]
Other statements:
- Ythdc1 (active in nucleus (part of oocyte)) [PMID 29799838]
- Ythdc1 (active in nucleus (part of spermatid)) [PMID 29799838]
- Ythdc1 (active in nucleus (part of spermatocyte)) [PMID 29799838]
- Ythdc1 (active in nucleus (part of spermatogonium)) [PMID 29799838]

Gene products: CPSF6, SRSF3, SRSF7, YTHDC1, Ythdc1

Model: Ythdc1 regulates alternative polyadenylation & splicing - PMID:29799838 - KRC